EC 4.2.3.134: 5-phosphooxy-L-lysine phospho-lyase

Reaction catalysed:
- (5R)-5-phosphooxy-L-lysine + H2O = (S)-2-amino-6-oxohexanoate + NH4(+) + phosphate
Other names: 5-phosphohydroxy-L-lysine ammoniophospholyase
Comments:
- Has no activity with phosphoethanolamine (cf. EC 4.2.3.2).
Class: Lyases (EC 4.-.-.-) > Carbon-oxygen lyases (EC 4.2.-.-) > Acting on phosphates (EC 4.2.3.-)
Rhea reactions: (5R)-5-phosphooxy-L-lysine + H2O = (S)-2-amino-6-oxohexanoate + NH4(+) + phosphate (RHEA:34091)
Cofactors recorded on its proteins: pyridoxal 5'-phosphate (2)

Swiss-Prot proteins (2 in 2 organisms):
- Homo sapiens (Human): PHYKPL (Q8IUZ5)
- Mus musculus (Mouse): Phykpl (Q8R1K4)
